# LTP, non-specific lipid-transfer protein 7 (Arabidopsis thaliana)

Lipid-related gene in the LIPID MAPS Proteome Database (LMP010673). Gene ID 815994. UniProt Q9ZUK6.

Synonyms: lipid transfer protein; lipid transfer protein 7; LTP; LTP7; T15J14.9; T15J14_9
Alternate names: non-specific lipid-transfer protein 7
Summary: Predicted to encode a PR (pathogenesis-related) protein. Belongs to the lipid transfer protein (PR-14) family with the following members: At2g38540/LTP1, At2g38530/LTP2, At5g59320/LTP3, At5g59310/LTP4, At3g51600/LTP5, At3g08770/LTP6, At2g15050/LTP7, At2g18370/LTP8, At2g15325/LTP9, At5g01870/LTP10, At4g33355/LTP11, At3g51590/LTP12, At5g44265/LTP13, At5g62065/LTP14, At4g08530/LTP15.
Function: Plant non-specific lipid-transfer proteins transfer phospholipids as well as galactolipids across membranes. May play a role in wax or cutin deposition in the cell walls of expanding epidermal cells and certain secretory tissues (By similarity). {ECO:0000250}.
Similarity: Belongs to the plant LTP family. {ECO:0000305}.
GO function: lipid binding (IEA)
GO process: lipid transport (IEA)
Domains: Bifunctional inhibitor/plant lipid transfer protein/seed storage helical domain; Plant lipid transfer protein/Par allergen